L-lysine biosynthesis via DAP pathway in Baumannia cicadellinicola subsp. Homalodisca coagulata

Class: Amino-acid biosynthesis

Sub-pathway: DL-2,6-diaminopimelate from LL-2,6-diaminopimelate
Step 1 of 1: Diaminopimelate epimerase, gene dapF (BCI_0125), UniProt Q1LTX0, EC 5.1.1.7
  (2S,6S)-2,6-diaminopimelate = meso-2,6-diaminopimelate [RHEA:15393]
  Location: Cytoplasm
  Function: Catalyzes the stereoinversion of LL-2,6-diaminopimelate (L,L-DAP) to meso-diaminopimelate (meso-DAP), a precursor of L-lysine and an essential component of the bacterial peptidoglycan.
  Evidence for the pathway: by sequence model
